MNXR181060: alcohol dehydrogenase [NAD(P)+]

Reaction: (2E,6E)-farnesal (MNXM1368735) + H(+) (MNXM1) + NADPH (MNXM738702) = (5S,9S,10S)-drim-7-en-11-ol (MNXM5139) + NADP(+) (MNXM5)
Mass and charge balanced.
Compounds:
- (2E,6E)-farnesal (MNXM1368735; chebi:15894), C15H24O, charge 0, SMILES CC(C)=CCC/C(C)=C/CC/C(C)=C/C=O
- H(+) (MNXM1; mnx:PROTON), H, charge 1, SMILES [H+]
- NADPH (MNXM738702; chebi:57783), C21H26N7O17P3, charge -4, SMILES NC(=O)C1=CN([C@@H]2O[C@H](COP(=O)([O-])OP(=O)([O-])OC[C@H]3O[C@@H](N4C=NC5=C4N=CN=C5N)[C@H](OP(=O)([O-])[O-])[C@@H]3O)[C@@H](O)[C@H]2O)C=CC1
- (5S,9S,10S)-drim-7-en-11-ol (MNXM5139; chebi:61148), C15H26O, charge 0, SMILES CC1=CC[C@H]2C(C)(C)CCC[C@]2(C)[C@H]1CO
- NADP(+) (MNXM5; chebi:58349), C21H25N7O17P3, charge -3, SMILES NC(=O)C1=CC=C[N+]([C@@H]2O[C@H](COP(=O)([O-])OP(=O)([O-])OC[C@H]3O[C@@H](N4C=NC5=C4N=CN=C5N)[C@H](OP(=O)([O-])[O-])[C@@H]3O)[C@@H](O)[C@H]2O)=C1
EC numbers: 1.1.1.71 (alcohol dehydrogenase [NAD(P)(+)])

The same reaction in each source database:
- ModelSEED rxn35724 (alcohol dehydrogenase [NAD(P)+]; ALCOHOL-DEHYDROGENASE-NADP+-RXN.c.metaexp.2-TRANS6-TRANS-FARNESAL_CPD-12875_NADP_NADPH; alcohol dehydrogenase [NAD(P)]; alcohol:NAD(P)+ oxidoreductase; aldehyde reductase (NADPH/NADH); retinal reductase): NADP + Drimenol = NADPH + H+ + 2-trans,6-trans-Farnesal
